A biochemical reaction

Equation:
dATP + Thioredoxin disulfide + H2O <=> ATP + Thioredoxin

Compounds:
  H2O (C00001, H2O)
  ATP (C00002, C10H16N5O13P3)
  dATP (C00131, C10H16N5O12P3)
  Thioredoxin (C00342, C10H14N4O4S2R4)
  Thioredoxin disulfide (C00343, C10H12N4O4S2R4)

Substrate-product pairs:
  Thioredoxin / Thioredoxin disulfide (RC00013)
  ATP / dATP (RC00613)

Pathways:
  Purine metabolism (map00230)
  Metabolic pathways (map01100)
  Nucleotide metabolism (map01232)

The reaction described above: 2'-deoxyadenosine 5'-triphosphate:oxydized-thioredoxin 2'-oxidoreductase
KEGG reaction R02014

Enzymes:
  ribonucleoside-triphosphate reductase (thioredoxin) (EC 1.17.4.2)

Orthologs:
  ribonucleotide reductase, class II (nrdJ, K00524)
  ribonucleoside-triphosphate reductase (thioredoxin) (rtpR, K00527)
